Network: 17beta-estradiol to CYP-mediated metabolism
KEGG network element N01405, Homo sapiens
Type: Env factor

Definition
E2 -- CYP1B1 >> LPO -> C05309 -> Superoxide

Steps
1. E2 (Estradiol-17beta) is converted or moved to C05309 (Semiquinone) by CYP1B1, then LPO.
2. C05309 leads to Superoxide.

Perturbants
C00951 (E2)  Estradiol-17beta

Metabolites
Semiquinone (C05309)
Superoxide (C00704)

Genes
CYP1B1; cytochrome P450 family 1 subfamily B member 1 (GeneID 1545)
LPO; lactoperoxidase (GeneID 4025)

Network maps
CYP-mediated ROS formation (cancer) (nt06251)

Pathways
Chemical carcinogenesis - reactive oxygen species (hsa05208)

Diseases
Breast cancer (H00031)

References
Cavalieri EL et al. Molecular origin of cancer: catechol estrogen-3,4-quinones as endogenous tumor initiators. Proc Natl Acad Sci U S A 94:10937-42 (1997) PMID:9380738
Zhu BT and Conney AH. Functional role of estrogen metabolism in target cells: review and perspectives. Carcinogenesis 19:1-27 (1998) PMID:9472688
Yager JD. Endogenous estrogens as carcinogens through metabolic activation. J Natl Cancer Inst Monogr 67-73 (2000) doi:10.1093/oxfordjournals.jncimonographs.a024245
Rogan EG et al. Relative imbalances in estrogen metabolism and conjugation in breast tissue of women with carcinoma: potential biomarkers of susceptibility to cancer. Carcinogenesis 24:697-702 (2003) doi:10.1093/carcin/bgg004
